type III secretion protein PcrV (pcrV, PA1706)

Organism: Pseudomonas aeruginosa PAO1
Location: Extracellular
General function: protein secretion by the type III secretion system, pathogenesis

Gene Ontology
Component: type III protein secretion system complex; extracellular region; extracellular space
Process: protein secretion by the type III secretion system; pathogenesis